Pathway figure: Swertiamarin and novel nitrogen-containing metabolites (R)-Gentiandiol and (S)-Gentiandiol in treating non-alcoholic fatty liver disease in rats: an untargeted metabolomics study based on UPLC-Q-TOF/MS
Paper: Mechanism of swertiamarin and novel nitrogen-containing metabolites (R)-Gentiandiol and (S)-Gentiandiol in treating non-alcoholic fatty liver disease in rats: an untargeted metabolomics study based on UPLC-Q-TOF/MS. Yidan Sun, et al. Front Pharmacol. 2025;16(NA). PMC12498001, F7

Caption: Overview of the metabolites and the major metabolic pathways in the NAFLD model after treatment with the RG
